MNXR103425: 13-cis-4-oxo-retinoic acid isomerase

Reaction: 4-Oxoisotretinoin (MNXM146866) = H(+) (MNXM1) + all-trans-4-oxoretinoate (MNXM6902)
Mass and charge balanced.
Compounds:
- 4-Oxoisotretinoin (MNXM146866; chebi:193213), C20H26O3, charge 0, SMILES CC1=C(/C=C/C(C)=C/C=C/C(C)=C\C(=O)O)C(C)(C)CCC1=O
- H(+) (MNXM1; mnx:PROTON), H, charge 1, SMILES [H+]
- all-trans-4-oxoretinoate (MNXM6902; chebi:134186), C20H25O3, charge -1, SMILES CC1=C(/C=C/C(C)=C/C=C/C(C)=C/C(=O)[O-])C(C)(C)CCC1=O

The same reaction in each source database:
- BiGG RAI4 (13-cis-4-oxo-retinoic acid isomerase): 13-cis-oxo-retinoic acid = 4-oxo-retonoic acid
- VMH RAI4: 4-oxo-retinoic acid => 13-cis-oxo-retinoic acid
